glycine betaine degradation I

Organisms with evidence: Aphanothece halophytica, Arthrobacter, Corynebacterium sp., Pseudomonas aeruginosa, Pseudomonas putida, Rattus norvegicus, Sinorhizobium meliloti Rm2011
Source: MetaCyc
The source copy stores no step order; order and directions below are inferred from shared metabolites.

Identifier: PWY-3661
Pathway class: Glycine Betaine Degradation
Expected taxonomic range: Archaea; Bacteria
Key reactions: betaine-homocysteine S-methyltransferase
References: PMID 7692961, 7543100, 11330998, 6406829, 11422368, 9736747, 3290197, 9185627, 8611516

Summary:
Glycine betaine (N,N,N-trimethylglycine) is a very efficient osmolyte found in a wide range of bacteria and plants, where it is accumulated at high cytoplasmic concentrations in response to osmotic stress, to act as an osmoprotectant [PMID 9736747].

Many organisms are also able to catabolize glycine betaine, using it as a sole source for both carbon and nitrogen [PMID 3290197, 6406829].

The degradation of glycine betaine, as well as its potential precursor, choline, have been proposed to exist as a mechanism for osmoregulation in Sinorhizobium meliloti and other organisms. When the bacteria grow at inhibitory osmolarity the enzyme activities that lead to glycine betaine degradation decrease, while the enzyme activities that convert choline to glycine betaine either remain constant or increase. In this way, a high concentration of glycine betaine can be maintained in osmotically stressed cells [PMID 3290197].

The degradation of glycine betaine proceeds by sequential demethylation [PMID 3290197]. The first methyl group is removed by glycine betaine transmethylase, producing N,N-dimethylglycine (DMG). The second methyl group is removed by the enzyme dimethylglycine dehydrogenase, forming N-methylglycine, or sarcosine, and the third methyl is removed by sarcosine oxidase (or in some organisms, monomethylglycine dehydrogenase), producing glycine and formaldehyde.

Sarcosine oxidase is a complex enzyme, containing four cofactors, one of which is tetrahydrofolate (THF). In the presence of THF the enzyme does not produce formaldehyde, but instead transfers the single carbon unit to THF, resulting in glycine and methylenetetrahydrofolate. Glycine and methylenetetrahydrofolate are the substrates of the enzyme serine hydroxymethyltransferase, which removes the single carbon unit from methylenetetrahydrofolate and transfers it to glycine, producing L-serine. Since at least in some cases the gene encoding the serine hydroxymethyltransferase is adjacent to the genes encoding the sarcosine oxidase subunits, it is very likely that L-serine is indeed the final product of this degradation pathway [PMID 9185627]. Much work has been done with sarcosine oxidase from Corynebacterium sp. P-1 [PMID 7692961, 7543100, 8611516, 11330998], but similar enzymes from other organisms have also been characterized [PMID 11422368].

Reaction steps:
1. L-homocysteine + glycine betaine => L-methionine + N,N-dimethylglycine (EC 2.1.1.5; 2.1.1.5-RXN)
   enzyme: glycine betaine-homocysteine methyltransferase, gene not recorded (protein glycine betaine-homocysteine methyltransferase subunit); inhibited by betaine aldehyde, choline, N,N-dimethylglycine
   enzyme: betaine-homocysteine S-methyltransferase [Rattus norvegicus], encoded by Bhmt (O09171); cofactors: Zn2+; inhibited by N,N,N-trimethylaminomethaneboronate (competitive)
   enzyme: betaine--homocysteine S-methyltransferase [Homo sapiens], encoded by BHMT (Q93088)
   enzyme: glycine betaine transmethylase [Pseudomonas aeruginosa], encoded by gbt (Q9HZC6)
2. N,N-dimethylglycine + oxygen + a tetrahydrofolate => sarcosine + a 5,10-methylenetetrahydrofolate + hydrogen peroxide (EC 1.5.3.10; RXN-22706)
   enzyme: dimethylglycine oxidase, gene not recorded
3. oxygen + H2O + sarcosine => glycine + formaldehyde + hydrogen peroxide (EC 1.5.3.1; SARCOX-RXN)
   enzyme: sarcosine oxidase [Corynebacterium sp.], encoded by soxA (Q46337) + soxB (P40875) + soxG (Q46338) + soxD (Q46336); cofactors: a tetrahydrofolate, FMN, FAD, NAD+
   enzyme: sarcosine oxidase [Arthrobacter sp. TE1826], encoded by soxA (P40873); cofactors: FAD; inhibited by Ag+, p-chloromercuribenzoate, Hg2+; located in cytosol
   enzyme: sarcosine oxidase, gene not recorded (protein sarcosine oxidase large subunit + sarcosine oxidase small subunit); cofactors: a flavin
4. L-serine => 2-aminoprop-2-enoate + H2O (RXN-15125)
   enzyme: L-serine dehydratase [Homo sapiens], encoded by SDS (P20132), SDSL (Q96GA7)
   enzyme: L-serine dehydratase [Escherichia coli], encoded by tdcB (b3117), sdaA (b1814); located in cytosol
   enzyme: L-serine dehydratase [Corynebacterium sp.], encoded by sdaA (Q8NQ09)
   enzyme: L-serine dehydratase [Escherichia coli], encoded by tdcG (b4471), sdaB (b2797)
5. 2-aminoprop-2-enoate => 2-iminopropanoate (RXN-15124; spontaneous)
   enzyme: Cystine lyase CORI3 [Arabidopsis thaliana], encoded by CORI3 (At4g23600)
   enzyme: Cystathionine gamma-lyase [Homo sapiens], encoded by CTH (P32929)
   enzyme: Putative cystathionine beta-lyase [Saccharomyces cerevisiae], encoded by IRC7 (YFR055W); located in cytoplasm
   enzyme: Cystathionine beta-lyase [Saccharomyces cerevisiae], encoded by STR3 (YGL184C); located in peroxisomal membrane
   enzyme: Cysteine-S-conjugate beta-lyase [Corynebacterium striatum], encoded by metC (Q64HC5)
   enzyme: enzyme [Streptococcus anginosus], encoded by lcd (Q8L0M8)
   enzyme: Kynurenine--oxoglutarate transaminase 3 [Homo sapiens], encoded by CCBL2 (Q6YP21)
   enzyme: Kynurenine--oxoglutarate transaminase 1 [Homo sapiens], encoded by CCBL1 (Q16773)
   enzyme: Cystathionine beta-lyase, chloroplastic [Arabidopsis thaliana], encoded by CBL1 (At3g57050)
   enzyme: Cysteine synthase B [Escherichia coli], encoded by cysM (b2421); located in cytosol
   enzyme: Cysteine synthase A [Escherichia coli], encoded by cysK (b2414); located in cytosol
   enzyme: L-cysteate sulfo-lyase [Ruegeria pomeroyi], encoded by cuyA (SPOA0158)
   enzyme: L-cysteate sulfo-lyase [Roseovarius nubinhibens], encoded by cuyA (ISM_09626)
   enzyme: D-cysteine desulfhydrase [Escherichia coli], encoded by dcyD (b1919); located in cytosol
   enzyme: L-serine dehydratase/L-threonine deaminase [Homo sapiens], encoded by SDS (P20132)
   enzyme: Serine dehydratase-like [Homo sapiens], encoded by SDSL (Q96GA7)
   enzyme: L-threonine dehydratase catabolic TdcB [Escherichia coli], encoded by tdcB (b3117); located in cytosol
   enzyme: enzyme [Corynebacterium sp.], encoded by sdaA (Q8NQ09)
   enzyme: L-serine dehydratase TdcG [Escherichia coli], encoded by tdcG (b4471)
   enzyme: L-serine dehydratase 1 [Escherichia coli], encoded by sdaA (b1814); located in cytosol
   enzyme: L-serine dehydratase 2 [Escherichia coli], encoded by sdaB (b2797)
   enzyme: D-serine dehydratase [Escherichia coli], encoded by dsdA (b2366); located in cytosol
   enzyme: D-serine dehydratase [Gallus gallus], encoded by chDSD (A9CP13)
   enzyme: enzyme [Fusobacterium nucleatum], encoded by cdl (Q8L0X3)
   enzyme: Protein MalY [Escherichia coli], encoded by malY (b1622); located in cytosol
   enzyme: Cystathionine beta-lyase MetC [Escherichia coli], encoded by metC (b3008); located in cytosol
   enzyme: UPF0597 protein YhaM [Escherichia coli], encoded by cyuA (b4470); located in cytosol
   enzyme: Tryptophanase [Escherichia coli], encoded by tnaA (b3708); located in cytosol
6. 2-iminopropanoate + H2O => pyruvate + ammonium (EC 3.5.99.10; RXN-15127; spontaneous)
   enzyme: 2-iminopropanoate deaminase [Salmonella enterica], encoded by ridA (STM4458)
7. oxygen + a tetrahydrofolate + sarcosine => glycine + a 5,10-methylenetetrahydrofolate + hydrogen peroxide (EC 1.5.3.24; RXN-22742)
   enzyme: sarcosine oxidase (5,10-methylenetetrahydrofolate-forming), gene not recorded
   follows step 2
8. L-serine + a tetrahydrofolate <=> glycine + a 5,10-methylenetetrahydrofolate + H2O (EC 2.1.2.1; GLYOHMETRANS-RXN)
   enzyme: serine hydroxymethyltransferase [Arabidopsis thaliana], encoded by SHM1 (At4g37930)
   enzyme: serine hydroxymethyltransferase [Saccharomyces cerevisiae], encoded by SHM2 (YLR058C), SHM1 (YBR263W)
   enzyme: 5,10-methylenetetrahydrofolate:glycine hydroxymethyltransferase, gene not recorded (protein serine hydroxymethyltransferase)
   enzyme: serine hydroxymethyltransferase, gene not recorded (protein serine hydroxymethyltransferase subunit); cofactors: a tetrahydrofolate; inhibited by glyoxylate, pyridoxal 5'-phosphate, Na+, K+, Ca2+
   enzyme: serine hydroxymethyltransferase [Homo sapiens], encoded by SHMT2 (P34897); located in mitochondrion
   enzyme: serine hydroxymethyltransferase [Mycoplasma pneumoniae], encoded by glyA (MPN_576); located in cytosol
   enzyme: serine hydroxymethyltransferase [Homo sapiens], encoded by SHMT1 (P34896); located in cytosol
   enzyme: serine hydroxymethyltransferase, gene not recorded
   enzyme: serine hydroxymethyltransferase [Hyphomicrobium methylovorum], encoded by glyA (P34895); cofactors: pyridoxal 5'-phosphate
   enzyme: 5,10-methylenetetrahydrofolate:glycine hydroxymethyltransferase [Escherichia coli], encoded by glyA (b2551); cofactors: pyridoxal 5'-phosphate; inhibited by methylmethanethiosulfonate, 5,5'-dithio-bis-2-nitrobenzoate, chloride (competitive), D-alanine; located in cytosol
   enzyme: serine hydroxymethyltransferase, gene not recorded; cofactors: pyridoxal 5'-phosphate; inhibited by pyridoxamine 5'-phosphate
   enzyme: serine hydroxymethyltransferase [Sinorhizobium meliloti], encoded by glyA1 (R01208); cofactors: pyridoxal 5'-phosphate
   enzyme: 5,10-methylenetetrahydrofolate:glycine hydroxymethyltransferase [Methylobacterium extorquens], encoded by glyA; located in cytosol

Genes (39): Bhmt, BHMT, gbt, soxA, soxB, soxG, soxD, SDS, SDSL, tdcB, sdaA, tdcG, sdaB, CORI3, CTH, IRC7, STR3, metC, lcd, CCBL2, CCBL1, CBL1, cysM, cysK, cuyA, dcyD, dsdA, chDSD, cdl, malY, cyuA, tnaA, ridA, SHM1, SHM2, SHMT2, glyA, SHMT1, glyA1
